Alpha-ribazole biosynthesis in Cereibacter sphaeroides (strain ATCC 17025 / ATH 2.4.3) (Rhodobacter sphaeroides)

Class: Nucleoside biosynthesis

Sub-pathway: alpha-ribazole from 5,6-dimethylbenzimidazole
Step 1 of 2: Nicotinate-nucleotide--dimethylbenzimidazole phosphoribosyltransferase, gene cobT (Rsph17025_1056), UniProt A4WRE3, EC 2.4.2.21
  5,6-dimethylbenzimidazole + nicotinate beta-D-ribonucleotide = alpha-ribazole 5'-phosphate + nicotinate + H(+) [RHEA:11196]
  Function: Catalyzes the synthesis of alpha-ribazole-5'-phosphate from nicotinate mononucleotide (NAMN) and 5,6-dimethylbenzimidazole (DMB).
  Evidence for the pathway: by sequence model
